One subsystem of OptFlux repository model iBif452, a genome-scale metabolic model of an organism that the file does not name: 4 reactions and 4 genes.

1. D-galactose transport in via proton symport (periplasm)
   H+ [extraorganism] + D-Galactose_C6H12O6 [extraorganism] => H+ [cytosol] + D-Galactose_C6H12O6 [cytosol]
   Genes: BIFADO_02356

2. galactokinase, EC 2.7.1.6
   ATP_C10H16N5O13P3 + D-Galactose_C6H12O6 <=> ADP_C10H15N5O10P2 + H+ + alpha-D-Galactose 1-phosphate_C6H13O9P  (cytosol)
   Genes: BIFADO_01815

3. UDPglucose--hexose-1-phosphate uridylyltransferase, EC 2.7.7.12
   UDPglucose_C15H24N2O17P2 + alpha-D-Galactose 1-phosphate_C6H13O9P <=> D-Glucose 1-phosphate_C6H13O9P + UDPgalactose_C15H24N2O17P2  (cytosol)
   Genes: BIFADO_01816

4. UDPglucose 4-epimerase, EC 5.1.3.2
   UDPglucose_C15H24N2O17P2 <=> UDPgalactose_C15H24N2O17P2  (cytosol)
   Genes: BIFADO_00656

Subsystem: D-Galactose